# ARHGEF18
Organism: Homo sapiens
Identifier: Q6ZSZ5
Protein name: Rho guanine nucleotide exchange factor 18

Regulation collected from pathway and interaction resources:
- SEPTIN9 (Septin-9) inhibits ARHGEF18 [SIGNOR; PMID 15558029]
- Signalling regulators without a cited paper, each activates ARHGEF18: EPB41L4B, KTN1, MAMLD1, NUP42, STK11 [KEGG]
- AR (Androgen receptor) regulates transcription of ARHGEF18 [HTRIdb; PMID 20610535]
- hsa-miR-1-3p targets the mRNA of ARHGEF18 [miRecords; PMID 15685193]
- Binding partners, no direction known: DVL1 [SPIKE; PMID 18256687, 20810787]

Intercellular roles and location: intracellular, plasma membrane